One subsystem of Larocque2014 - Clostridium metabolic network reconstruction (BioModels MODEL1407050000), a genome-scale metabolic model of Clostridioides difficile 630: 5 reactions.

1. ornithine racemase, EC 5.1.1.12
   L-ornithine => D-ornithine  (cytosol)

2. D-ornithine 4,5-aminomutase, EC 5.4.3.5
   D-ornithine => (2R,4S)-2,4-diaminopentanoate  (cytosol)

3. D-threo-2,4-diaminopentanoate:NADP+ oxidoreductase, EC 1.4.1.12
   H2O + NADP+ + (2R,4S)-2,4-diaminopentanoate => H+ + ammonia + NADPH + 2-amino-4-oxopentanoate  (cytosol)

4. 2-amino-4-ketopentanoate thiolase, EC 2.3.1.-
   CoA + 2-amino-4-oxopentanoate => acetyl-CoA + D-alanine  (cytosol)

5. D-threo-2,4-diaminopentanoate:NAD+ oxidoreductase, EC 1.4.1.12
   H2O + NAD+ + (2R,4S)-2,4-diaminopentanoate => NADH + H+ + ammonia + 2-amino-4-oxopentanoate  (cytosol)

Subsystem: D-Arginine and D-ornithine metabolism